# NMDA receptor complex, GluN1-GluN2B
Organism: Homo sapiens
Complex Portal accession: CPX-285
Also called: N-methyl-D-aspartate receptor complex, GluN1-GluN2B; Glutamate NMDA receptor; GRIN1/GRIN2B; NMDA receptor complex, GluN1/2B
Assembly: Heterotetramer

Voltage-gated ion channel of the ionotrophic glutamate receptor (iGluR) family that is characterised by high calcium permeability and very slow deactivation. Activated by simultaneous binding of glycine to GluN1 and L-glutamate to GluN2. Blocked by physiological concentrations of extracellular magnesium which is released by membrane depolarization. Predominantly post-synaptic receptor that mediates mostly the late/slow phase of the majority of the fast excitatory neurotransmission in the mammalian brain where it plays a key role in synaptic plasticity, synaptogenesis, excitotoxicity, memory acquisition and learning. Combinations of different receptor isoforms and their splice variants result in formation of ion channels with distinct spatiotemporal expression patterns and pharmacological and electrophysiological properties. Replacement of one or more subunits with GluN3A (Q8TCU5) or GluN3B (O60391) subunits results in relatively Ca2+-impermeable cation channels that are resistant to Mg2+. Dysfunctional NMDA receptors are implicated in various neurological disorders and injuries including depression, schizophrenia, Alzheimer's and Parkinson's disease, chronic and neuropathic pain, as well as neuronal loss following ischaemia or stroke.

Properties: Obligate heterotetramer formed around a central pore, with distinct domains that are arranged in parallel for all subunits. Topology of the N1/N2 units probably of 1-2-1-2 arrangement but some experiments suggest 1-1-2-2 arrangement. The GluN1 subunits occupy a proximal position, closer to the central axis of the channel pore than that of GluN2/N3 subunits. GluN1 and GluN3 bind allosteric activators glycine or D-serine and GluN2 binds allosteric activators L-glutamate or NMDA at the extracellular ligand-binding domain formed by the N1-N2/N3 heterodimers. NMDA mimicks the action of glutamate, specifically binds to GluN2 subunits and regulates the NMDA-type iGlu receptors only. Polyamines act as allosteric modulators by binding to the extracellular n-terminal domain (NTD). Zn2+ acts as an allosteric inhibitor by binding to the bilobed cleft of the NTD. H+ also acts as an allosteric inhibitor but its binding site remains uncertain. Mg2+ binds the "GluN2 S/L site" of the transmembrane domain.

Gene Ontology: extracellular-glutamate-gated ion channel activity (GO:0005234); glycine binding (GO:0016594); glutamate binding (GO:0016595); calcium ion binding (GO:0005509); ionotropic glutamate receptor signaling pathway (GO:0035235); positive regulation of synaptic transmission, glutamatergic (GO:0051968); cation transmembrane transport (GO:0098655); magnesium ion binding (GO:0000287); plasma membrane (GO:0005886); regulation of cation transmembrane transport (GO:1904062); proton binding (GO:1901691); postsynaptic membrane (GO:0045211); regulation of neuronal synaptic plasticity (GO:0048168); voltage-gated cation channel activity (GO:0022843); positive regulation of excitatory postsynaptic membrane potential (GO:2000463); zinc ion binding (GO:0008270); N-methyl-D-aspartate selective glutamate receptor activity (GO:0004972); N-methyl-D-aspartate selective glutamate receptor complex (GO:0017146)

Components:
1. GRIN1 (Glutamate receptor ionotropic, NMDA 1, UniProt Q05586), 2 copies
2. GRIN2B (Glutamate receptor ionotropic, NMDA 2B, UniProt Q13224), 2 copies

Ligands: glycine (CHEBI:15428); L-glutamic acid (L-glutamate, CHEBI:16015); N-methyl-D-aspartic acid (NMDA, CHEBI:31882); D-serine (CHEBI:16523); calcium ion (Ca2+, CHEBI:29108)
Antagonists: magnesium ion (Mg2+, CHEBI:18420); zinc ion (Zn2+, CHEBI:29105); proton (H+, CHEBI:24636)
Disease: Intellectual disability [HP:0001249]: Subnormal intellectual functioning which originates during the developmental period. This has multiple potential etiologies, including genetic defects and perinatal insults.; Early infantile epileptic encephalopathy [MONDO:0100062]: Early infantile epileptic encephalopathy (EIEE), or Ohtahara syndrome, is one of the most severe forms of age-related epileptic encephalopathies, characterized by the onset of tonic spasms within the first 3 months of life that can be generalized or lateralized, independent of the sleep cycle and that can occur hundreds of times per day, leading to psychomotor impairment and death.
Reactome: R-HSA-3928507
PDB structures: 7eu8
ChEMBL targets: CHEMBL1907603
Evidence: physical interaction evidence used in manual assertion (ECO:0000353); emdb:EMD-31309
References: PMID 24386575, PMID 22246434, PMID 18184566, PMID 25556790, PMID 19793963, PMID 26282925, PMID 24876489, PMID 34321660